# OSMR
Type: protein
Organism: Homo sapiens
Identifier: Q99650
Protein name: Oncostatin-M-specific receptor subunit beta

Curated causal relations that act on it:
- IL31 (Interleukin-31) up-regulates OSMR by binding.
  Evidence (PMID 15184896; Homo sapiens, T-lymphocyte, monocyte, skin): Here we identify a four-helix bundle cytokine we have called interleukin 31 (il-31), which is preferentially produced by t helper type 2 cells. Il-31 signals through a receptor composed of il-31 receptor a and oncostatin m receptor.
- OSM (Oncostatin-M) up-regulates OSMR by binding.
  Evidence (PMID 16286453; Homo sapiens): The oncostatin m receptor (osmr) is part of receptor complexes for oncostatin m and interleukin-31.